Hydroperoxy eicosatetraenoic acid biosynthesis in Sus scrofa (Pig)

Class: Lipid metabolism

Member: Polyunsaturated fatty acid lipoxygenase ALOX15, gene ALOX15, UniProt P16469, EC 1.13.11.31, 1.13.11.33, 1.13.11.-, 1.13.11.12
  (5Z,8Z,11Z,14Z)-eicosatetraenoate + O2 => (12S)-hydroperoxy-(5Z,8Z,10E,14Z)-eicosatetraenoate [RHEA:10428] PMID:17493578, PMID:8305485
  (5Z,8Z,11Z,14Z)-eicosatetraenoate + O2 => (15S)-hydroperoxy-(5Z,8Z,11Z,13E)-eicosatetraenoate [RHEA:16869] PMID:8305485
  (9Z,12Z)-octadecadienoate + O2 => (13S)-hydroperoxy-(9Z,11E)-octadecadienoate [RHEA:22780]
  (5Z,8Z,11Z,14Z)-eicosatetraenoate + 2 O2 => (14R,15S)-dihydroperoxy-(5Z,8Z,10E,12E)-eicosatetraenoate [RHEA:50928]
  (5Z,8Z,11Z,14Z)-eicosatetraenoate + 2 O2 => (8S,15S)-dihydroperoxy-(5Z,9E,11Z,13E)-eicosatetraenoate [RHEA:50924]
  (14S,15R)-epoxy-(5Z,8Z,11Z)-eicosatrienoate + O2 => (8S)-hydroperoxy-(14S,15R)-epoxy-(5Z,9E,11Z)-eicosatrienoate [RHEA:50288]
  (14S,15R)-epoxy-(5Z,8Z,11Z)-eicosatrienoate + O2 => (12S)-hydroperoxy-(14S,15R)-epoxy-(5Z,8Z,10E)-eicosatrienoate [RHEA:50284]
  (14R,15S)-epoxy-(5Z,8Z,11Z)-eicosatrienoate + O2 => (5S)-hydroperoxy-(14R,15S)-epoxy-(6E,8Z,11Z)-eicosatrienoate [RHEA:50280]
  (14R,15S)-epoxy-(5Z,8Z,11Z)-eicosatrienoate + O2 => (12S)-hydroperoxy-(14R,15S)-epoxy-(5Z,8Z,10E)-eicosatrienoate [RHEA:50276]
  (15R)-hydroperoxy-(5Z,8Z,11Z,13E)-eicosatetraenoate => 15-oxo-(5Z,8Z,11Z,13E)-eicosatetraenoate + H2O [RHEA:50152]
  (15S)-hydroperoxy-(5Z,8Z,11Z,13E)-eicosatetraenoate => (14S,15S)-epoxy-(5Z,8Z,10E,12E)-eicosatetraenoate + H2O [RHEA:50140]
  (12S)-hydroperoxy-(5Z,8Z,10E,14Z)-eicosatetraenoate => (8S)-hydroxy-(11S,12S)-epoxy-(5Z,9E,14Z)-eicosatrienoate [RHEA:50216]
  (4Z,7Z,10Z,13Z,16Z,19Z)-docosahexaenoate + O2 => 14-hydroperoxy-(4Z,7Z,10Z,12E,16Z,19Z)-docosahexaenoate [RHEA:43472] PMID:19324874
  (4Z,7Z,10Z,13Z,16Z)-docosapentaenoate + O2 => 14-hydroperoxy-(4Z,7Z,10Z,12E,16Z)-docosapentaenoate [RHEA:50824] PMID:19324874
  (7Z,10Z,13Z,16Z,19Z)-docosapentaenoate + O2 => 14-hydroperoxy-(7Z,10Z,12E,16Z,19Z)-docosapentaenoate [RHEA:50836] PMID:19324874
  (4Z,7Z,10Z,13Z,16Z,19Z)-docosahexaenoate + O2 => (14S)-hydroperoxy-(4Z,7Z,10Z,12E,16Z,19Z)-docosahexaenoate [RHEA:41332]
  (4Z,7Z,10Z,13Z,16Z,19Z)-docosahexaenoate + O2 => (17S)-hydroperoxy-(4Z,7Z,10Z,13Z,15E,19Z)-docosahexaenoate [RHEA:50840]
  (7S)-hydroperoxy-(4Z,8E,10Z,13Z,16Z,19Z)-docosahexaenoate + O2 => (7S,14S)-dihydroperoxy-(4Z,8E,10Z,12E,16Z,19Z)-docosahexaenoate [RHEA:64724]
  (7S)-hydroperoxy-(4Z,8E,10Z,13Z,16Z,19Z)-docosahexaenoate + O2 => (7S,17S)-dihydroperoxy-(4Z,8E,10Z,13Z,15E,19Z)-docosahexaenoate [RHEA:64728]
  (4Z,7Z,10Z,13Z,16Z,19Z)-docosahexaenoate + O2 => (11S)-hydroperoxy-(4Z,7Z,9E,13Z,16Z,19Z)-docosahexaenoate [RHEA:64732]
  N-(5Z,8Z,11Z,14Z)-eicosatetraenoyl-taurine + O2 => N-(12S)-hydroperoxy-(5Z,8Z,10E,14Z)-eicosatetraenoyl-taurine [RHEA:50160] PMID:18311922
  N-(5Z,8Z,11Z,14Z)-eicosatetraenoyl-gamma-aminobutanoate + O2 => N-(12S)-hydroperoxy-(5Z,8Z,10E,14Z)-eicosatetraenoyl-gamma-aminobutanoate [RHEA:50176] PMID:17493578
  N-(5Z,8Z,11Z,14Z)-eicosatetraenoyl-glycine + O2 => N-(12S)-hydroperoxy-(5Z,8Z,10E,14Z)-eicosatetraenoyl-glycine [RHEA:50168] PMID:17493578
  N-(5Z,8Z,11Z,14Z)-eicosatetraenoyl-L-alanine + O2 => N-(12S)-hydroperoxy-(5Z,8Z,10E,14Z)-eicosatetraenoyl-alanine [RHEA:50172] PMID:17493578
  N-(5Z,8Z,11Z,14Z)-eicosatetraenoyl-taurine + O2 => N-(15S)-hydroperoxy-(5Z,8Z,11Z,13E)-eicosatetraenoyl-taurine [RHEA:50156]
  N-(5Z,8Z,11Z,14Z)-eicosatetraenoyl-gamma-aminobutanoate + O2 => N-(15S)-hydroperoxy-(5Z,8Z,11Z,13E)-eicosatetraenoyl-gamma-aminobutanoate [RHEA:50180]
  N-(5Z,8Z,11Z,14Z)-eicosatetraenoyl-glycine + O2 => N-(15S)-hydroperoxy-(5Z,8Z,11Z,13E)-eicosatetraenoyl-glycine [RHEA:50188]
  N-(5Z,8Z,11Z,14Z)-eicosatetraenoyl-L-alanine + O2 => N-(15S)-hydroperoxy-(5Z,8Z,11Z,13E)-eicosatetraenoyl-alanine [RHEA:50184]
  Cofactors: Fe cation
  Location: Cytoplasm, cytosol. Cell membrane; Peripheral membrane protein. Lipid droplet
  Evidence for the pathway: experimental (PMID:8305485)
